RHEA:36775: UDP-Gal:alpha-L-Fuc-1,2-beta-Gal-1,3-alpha-GalNAc-1,3-alpha-GalNAc-diphosphoundecaprenol alpha-1,3-galactosyltransferase

Enzyme classification: EC 2.4.1.309, UDP-Gal:alpha-L-Fuc-1,2-beta-Gal-1,3-alpha-GalNAc-1,3-alpha-GalNAc-diphosphoundecaprenol alpha-1,3-galactosyltransferase
Equation: alpha-L-Fuc-(1->2)-beta-D-Gal-(1->3)-alpha-D-GalNAc-(1->3)-alpha-D-GalNAc-di-trans,octa-cis-undecaprenyl diphosphate + UDP-alpha-D-galactose = alpha-L-Fuc-(1->2)-[alpha-D-Gal-(1->3)]-beta-D-Gal-(1->3)-alpha-D-GalNAc-(1->3)-alpha-D-GalNAc-di-trans,octa-cis-undecaprenyl diphosphate + UDP + H(+)
Left side:
- alpha-L-Fuc-(1->2)-beta-D-Gal-(1->3)-alpha-D-GalNAc-(1->3)-alpha-D-GalNAc-di-trans,octa-cis-undecaprenyl diphosphate [α-L-Fuc-(1→2)-β-D-Gal-(1→3)-α-D-GalNAc-(1→3)-α-D-GalNAc-diphospho-ditrans,octacis-undecaprenol(2−)]: CHEBI:73991; formula C83H136N2O26P2, charge -2; SMILES CC(=O)N[C@H]1[C@@H](OP(=O)([O-])OP(=O)([O-])OC/C=C(/C)CC/C=C(/C)CC/C=C(/C)CC/C=C(/C)CC/C=C(/C)CC/C=C(/C)CC/C=C(/C)CC/C=C(/C)CC/C=C(\C)CC/C=C(\C)CCC=C(C)C)O[C@H](CO)[C@H](O)[C@@H]1O[C@H]1O[C@H](CO)[C@H](O)[C@H](O[C@@H]2O[C@H](CO)[C@H](O)[C@H](O)[C@H]2O[C@@H]2O[C@@H](C)[C@@H](O)[C@@H](O)[C@@H]2O)[C@H]1NC(C)=O
- UDP-alpha-D-galactose [UDP-α-D-galactose(2−)]: CHEBI:66914; formula C15H22N2O17P2, charge -2; SMILES O=c1ccn([C@@H]2O[C@H](COP(=O)([O-])OP(=O)([O-])O[C@H]3O[C@H](CO)[C@H](O)[C@H](O)[C@H]3O)[C@@H](O)[C@H]2O)c(=O)[nH]1
Right side:
- alpha-L-Fuc-(1->2)-[alpha-D-Gal-(1->3)]-beta-D-Gal-(1->3)-alpha-D-GalNAc-(1->3)-alpha-D-GalNAc-di-trans,octa-cis-undecaprenyl diphosphate [α-D-Gal-(1→3)-[α-L-Fuc-(1→2)]-β-D-Gal-(1→3)-α-D-GalNAc-(1→3)-α-D-GalNAc-diphospho-ditrans,octacis-undecaprenol(2−)]: CHEBI:73993; formula C89H146N2O31P2, charge -2; SMILES CC(=O)N[C@H]1[C@@H](OP(=O)([O-])OP(=O)([O-])OC/C=C(/C)CC/C=C(/C)CC/C=C(/C)CC/C=C(/C)CC/C=C(/C)CC/C=C(/C)CC/C=C(/C)CC/C=C(/C)CC/C=C(\C)CC/C=C(\C)CCC=C(C)C)O[C@H](CO)[C@H](O)[C@@H]1O[C@H]1O[C@H](CO)[C@H](O)[C@H](O[C@@H]2O[C@H](CO)[C@H](O)[C@H](O[C@H]3O[C@H](CO)[C@H](O)[C@H](O)[C@H]3O)[C@H]2O[C@@H]2O[C@@H](C)[C@@H](O)[C@@H](O)[C@@H]2O)[C@H]1NC(C)=O
- UDP [UDP(3−)]: CHEBI:58223; formula C9H11N2O12P2, charge -3; SMILES O=c1ccn([C@@H]2O[C@H](COP(=O)([O-])OP(=O)([O-])[O-])[C@@H](O)[C@H]2O)c(=O)[nH]1
- H(+) [hydron]: CHEBI:15378; formula H, charge 1; SMILES [H+]
Reaction SMILES (left to right): CC(=O)N[C@H]1[C@@H](OP(=O)([O-])OP(=O)([O-])OC/C=C(/C)CC/C=C(/C)CC/C=C(/C)CC/C=C(/C)CC/C=C(/C)CC/C=C(/C)CC/C=C(/C)CC/C=C(/C)CC/C=C(\C)CC/C=C(\C)CCC=C(C)C)O[C@H](CO)[C@H](O)[C@@H]1O[C@H]1O[C@H](CO)[C@H](O)[C@H](O[C@@H]2O[C@H](CO)[C@H](O)[C@H](O)[C@H]2O[C@@H]2O[C@@H](C)[C@@H](O)[C@@H](O)[C@@H]2O)[C@H]1NC(C)=O.O=C1C=CN([C@@H]2O[C@H](COP(=O)([O-])OP(=O)([O-])O[C@H]3O[C@H](CO)[C@H](O)[C@H](O)[C@H]3O)[C@@H](O)[C@H]2O)C(=O)N1>>CC(=O)N[C@H]1[C@@H](OP(=O)([O-])OP(=O)([O-])OC/C=C(/C)CC/C=C(/C)CC/C=C(/C)CC/C=C(/C)CC/C=C(/C)CC/C=C(/C)CC/C=C(/C)CC/C=C(/C)CC/C=C(\C)CC/C=C(\C)CCC=C(C)C)O[C@H](CO)[C@H](O)[C@@H]1O[C@H]1O[C@H](CO)[C@H](O)[C@H](O[C@@H]2O[C@H](CO)[C@H](O)[C@H](O[C@H]3O[C@H](CO)[C@H](O)[C@H](O)[C@H]3O)[C@H]2O[C@@H]2O[C@@H](C)[C@@H](O)[C@@H](O)[C@@H]2O)[C@H]1NC(C)=O.O=C1C=CN([C@@H]2O[C@H](COP(=O)([O-])OP(=O)([O-])[O-])[C@@H](O)[C@H]2O)C(=O)N1.[H+]
Status: approved, chemically balanced.
Cross-references: MetaCyc RXN-14563; KEGG R10440

Enzymes curated in Swiss-Prot (1 proteins, 1 organisms):
- Escherichia coli: wbnI, O-antigen biosynthesis glycosyltransferase WbnI (Q5JBG6; experimental; PMID:15713070, PMID:20418877)

Literature: PMID:16839526, PMID:20418877, PMID:15713070
